2-acetonyl-7-hydroxy-5-methylchromone (cpd24660) in ModelSEED biochemistry

formula C13H11O4, charge -1, mass 232.0; SMILES CC(=O)Cc1cc(=O)c2c(C)cc([O-])cc2o1; InChIKey JHELBXAAAYUKCT-UHFFFAOYSA-M

Synonyms: aloesone

MetaCyc CPD-6801

Formed in:
- H+ + heptaketide pyrone intermediate => CO2 + 2-acetonyl-7-hydroxy-5-methylchromone (rxn21086)
- Acetyl-CoA + 5 H+ + 6 Malonyl-CoA => H2O + 7 CoA + 7 CO2 + 2-acetonyl-7-hydroxy-5-methylchromone (rxn24284, EC 2.3.1.-)
Consumed in:
- 2-acetonyl-7-hydroxy-5-methylchromone + D-Glucose <=> H2O + Aloesin (rxn21087)
- D-Glucose + 2-acetonyl-7-hydroxy-5-methylchromone <=> H2O + Aloesin (rxn41563)